isoleucyl-glutamyl-threonyl-aspartic acid fluoromethyl ketone
organism not stated, Comparative Toxicogenomics Database, MeSH C425644

Isoleucyl-glutamyl-threonyl-aspartic acid fluoromethyl ketone results in decreased activity of protein:
- CASP8 (PMID 11464216)
